MNXR104149: SUF [2Fe-2S] regeneration

Reaction: SufBCD scaffold complex + SufSE with bound sulfur + [2Fe-1S] desulfurated iron-sulfur cluster + ATP + H2O = SufBCD with bound [2Fe-2S] cluster + SufSE sulfur acceptor complex + ADP + phosphate
Not balanced or not checked.

The same reaction in each source database:
- BiGG S2FE2SR (SUF [2Fe-2S] regeneration): ADP C10H12N5O10P2 + 5 H+ + Phosphate + SufBCD with bound [2Fe-2S] cluster + SufSE sulfur acceptor complex = [2Fe-1S] desulfurated iron-sulfur cluster + ATP C10H12N5O13P3 + H2O H2O + SufBCD scaffold complex + SufSE with bound sulfur
